Pathway: menaquinone biosynthesis
Organism: Bacillus thuringiensis subsp. konkukian (strain 97-27)

Class: Quinol/quinone metabolism

Member: 2-succinyl-5-enolpyruvyl-6-hydroxy-3-cyclohexene-1-carboxylate synthase, gene menD (BT9727_4588), UniProt Q6HC26, EC 2.2.1.9
  isochorismate + 2-oxoglutarate + H(+) = 5-enolpyruvoyl-6-hydroxy-2-succinyl-cyclohex-3-ene-1-carboxylate + CO2 [RHEA:25593]
  Cofactors: Mg(2+), Mn(2+), thiamine diphosphate
  Evidence for the pathway: by sequence model
Member: 2-succinylbenzoate--CoA ligase, gene menE (BT9727_4585), UniProt Q6HC29, EC 6.2.1.26
  2-succinylbenzoate + ATP + CoA = 2-succinylbenzoyl-CoA + AMP + diphosphate [RHEA:17009]
  Function: Converts 2-succinylbenzoate (OSB) to 2-succinylbenzoyl-CoA (OSB-CoA).
  Evidence for the pathway: by sequence model

Sub-pathway: menaquinol from 1,4-dihydroxy-2-naphthoate
Step 2 of 2: Demethylmenaquinone methyltransferase, gene menG (BT9727_1395), UniProt Q6HL42, EC 2.1.1.163
  a 2-demethylmenaquinol + S-adenosyl-L-methionine = a menaquinol + S-adenosyl-L-homocysteine + H(+) [RHEA:42640]
  Function: Methyltransferase required for the conversion of demethylmenaquinol (DMKH2) to menaquinol (MKH2).
  Evidence for the pathway: by sequence model
